Isoflurophate
Mesocricetus auratus, Comparative Toxicogenomics Database, MeSH D007531

Isoflurophate results in decreased activity of protein:
- BCHE (PMID 4631366)
